Equation: 1-(5-phospho-beta-D-ribosyl)-ATP + H2O = 1-(5-phospho-beta-D-ribosyl)-5'-AMP + diphosphate + H(+)
Left side:
- 1-(5-phospho-beta-D-ribosyl)-ATP [1-(5-phospho-β-D-ribosyl)-ATP(6−)]: CHEBI:73183; formula C15H19N5O20P4, charge -6; SMILES N=c1c2ncn([C@@H]3O[C@H](COP(=O)([O-])OP(=O)([O-])OP(=O)([O-])[O-])[C@@H](O)[C@H]3O)c2ncn1[C@@H]1O[C@H](COP(=O)([O-])[O-])[C@@H](O)[C@H]1O
- H2O [water]: CHEBI:15377; formula H2O, charge 0; SMILES O
Right side:
- 1-(5-phospho-beta-D-ribosyl)-5'-AMP [1-(5-phosphonato-β-D-ribosyl)-5'-AMP(4−)]: CHEBI:59457; formula C15H19N5O14P2, charge -4; SMILES N=c1c2ncn([C@@H]3O[C@H](COP(=O)([O-])[O-])[C@@H](O)[C@H]3O)c2ncn1[C@@H]1O[C@H](COP(=O)([O-])[O-])[C@@H](O)[C@H]1O
- diphosphate [diphosphate(3−)]: CHEBI:33019; formula HO7P2, charge -3; SMILES O=P([O-])([O-])OP(=O)([O-])O
- H(+) [hydron]: CHEBI:15378; formula H, charge 1; SMILES [H+]
Reaction SMILES (left to right): N=C1C2=C(N=CN1[C@@H]1O[C@H](COP(=O)([O-])[O-])[C@@H](O)[C@H]1O)N([C@@H]1O[C@H](COP(=O)([O-])OP(=O)([O-])OP(=O)([O-])[O-])[C@@H](O)[C@H]1O)C=N2.[H]O[H]>>N=C1C2=C(/N=C\N1[C@@H]1O[C@H](COP(=O)([O-])[O-])[C@@H](O)[C@H]1O)N([C@@H]1O[C@H](COP(=O)([O-])[O-])[C@@H](O)[C@H]1O)C=N2.O=P([O-])([O-])OP(=O)([O-])O.[H+]
Status: approved, chemically balanced.

Enzymes curated in Swiss-Prot (347 proteins, 345 organisms):
- Arabidopsis thaliana (Mouse-ear cress): HISN2 (O82768; experimental; PMID:9733547)
- Acidiphilium cryptum (strain JF-5): hisE (A5FYE6; by sequence model)
- Acidovorax sp. (strain JS42): hisE (A1W446; by sequence model)
- Agrobacterium fabrum (strain C58 / ATCC 33970) (Agrobacterium tumefaciens (strain C58)): hisE (Q8UJ91)
- Albidiferax ferrireducens (strain ATCC BAA-621 / DSM 15236 / T118) (Rhodoferax ferrireducens): hisE (Q21U89; by sequence model)
- Alcanivorax borkumensis (strain ATCC 700651 / DSM 11573 / NCIMB 13689 / SK2): hisE (Q0VMA1; by sequence model)
- Alkalilimnicola ehrlichii (strain ATCC BAA-1101 / DSM 17681 / MLHE-1): hisE (Q0A5D4; by sequence model)
- Aquifex aeolicus (strain VF5): hisI (O67780)
- Aromatoleum aromaticum (strain DSM 19018 / LMG 30748 / EbN1) (Azoarcus sp. (strain EbN1)): hisE (Q5P797; by sequence model)
- Arthrobacter sp. (strain FB24): hisE (A0JVK3; by sequence model)
- Azoarcus olearius: hisE (A1KAV2; by sequence model)
- Azorhizobium caulinodans (strain ATCC 43989 / DSM 5975 / JCM 20966 / LMG 6465 / NBRC 14845 / NCIMB 13405 / ORS 571): hisE (A8HYT3; by sequence model)
- Azospirillum brasilense: hisE (P26722)
- Azotobacter chroococcum mcd 1: hisE (Q43926)
- Azotobacter vinelandii (strain DJ / ATCC BAA-1303): hisE (C1DHS6; by sequence model)
- Bacillus anthracis: hisE (P60534; by sequence model)
- Bacillus anthracis (strain A0248): hisE (C3P507; by sequence model)
- Bacillus anthracis (strain CDC 684 / NRRL 3495): hisE (C3L9P5; by sequence model)
- Bacillus cereus (strain 03BB102): hisE (C1EMQ9; by sequence model)
- Bacillus cereus (strain AH187): hisE (B7HKD6; by sequence model)
- Bacillus cereus (strain AH820): hisE (B7JFZ7; by sequence model)
- Bacillus cereus (strain ATCC 10987 / NRS 248): hisE (P62346; by sequence model)
- Bacillus cereus (strain ATCC 14579 / DSM 31 / CCUG 7414 / JCM 2152 / NBRC 15305 / NCIMB 9373 / NCTC 2599 / NRRL B-3711): hisE (Q81G00; by sequence model)
- Bacillus cereus (strain B4264): hisE (B7HHG7; by sequence model)
- Bacillus cereus (strain G9842): hisE (B7INA5; by sequence model)
- Bacillus cereus (strain Q1): hisE (B9IV02; by sequence model)
- Bacillus cereus (strain ZK / E33L): hisE (Q63DW6; by sequence model)
- Bacillus cytotoxicus (strain DSM 22905 / CIP 110041 / 391-98 / NVH 391-98): hisE (A7GMV2; by sequence model)
- Bacillus mycoides (strain KBAB4) (Bacillus weihenstephanensis): hisE (A9VLH9; by sequence model)
- Bacillus subtilis (strain 168): hisI (O34912)
- Bacillus thuringiensis (strain Al Hakam): hisE (A0RBM4; by sequence model)
- Bacillus thuringiensis subsp. konkukian (strain 97-27): hisE (Q6HLE1; by sequence model)
- Bacteroides thetaiotaomicron (strain ATCC 29148 / DSM 2079 / JCM 5827 / CCUG 10774 / NCTC 10582 / VPI-5482 / E50): hisI (Q8A7Z7; by sequence model)
- Beutenbergia cavernae (strain ATCC BAA-8 / DSM 12333 / CCUG 43141 / JCM 11478 / NBRC 16432 / NCIMB 13614 / HKI 0122): hisE (C5C6A2; by sequence model)
- Bifidobacterium adolescentis (strain ATCC 15703 / DSM 20083 / NCTC 11814 / E194a): hisE (A1A1J2; by sequence model)
- Bifidobacterium animalis subsp. lactis (strain AD011): hisE (B8DUC2; by sequence model)
- Bifidobacterium longum (strain DJO10A): hisE (B3DS06; by sequence model)
- Bifidobacterium longum (strain NCC 2705): hisE (Q8G694; by sequence model)
- Bifidobacterium longum subsp. infantis (strain ATCC 15697 / DSM 20088 / JCM 1222 / NCTC 11817 / S12): hisE (B7GRM5; by sequence model)
- Blochmanniella floridana: hisI (Q7VQW4; by sequence model)
- Bordetella avium (strain 197N): hisE (Q2KTS9; by sequence model)
- Bordetella bronchiseptica (strain ATCC BAA-588 / NCTC 13252 / RB50) (Alcaligenes bronchisepticus): hisE (Q7WDX7; by sequence model)
- Bordetella parapertussis (strain 12822 / ATCC BAA-587 / NCTC 13253): hisE (Q7W2X7; by sequence model)
- Bordetella pertussis (strain Tohama I / ATCC BAA-589 / NCTC 13251): hisE (Q7VSY4; by sequence model)
- Bradyrhizobium diazoefficiens (strain JCM 10833 / BCRC 13528 / IAM 13628 / NBRC 14792 / USDA 110): hisE1 (Q89WM3); hisE2 (Q938W0)
- Brucella abortus (strain 2308): hisE (Q2YQY7; by sequence model)
- Brucella abortus (strain S19): hisE (B2S985; by sequence model)
- Brucella abortus biovar 1 (strain 9-941): hisE (Q57AH2; by sequence model)
- Brucella anthropi (strain ATCC 49188 / DSM 6882 / CCUG 24695 / JCM 21032 / LMG 3331 / NBRC 15819 / NCTC 12168 / Alc 37) (Ochrobactrum anthropi): hisE (A6WX51; by sequence model)
- Brucella canis (strain ATCC 23365 / NCTC 10854 / RM-666): hisE (A9M9S0; by sequence model)
- Brucella melitensis biotype 1 (strain ATCC 23456 / CCUG 17765 / NCTC 10094 / 16M): hisE (P64351)
- Brucella melitensis biotype 2 (strain ATCC 23457): hisE (C0RFX4; by sequence model)
- Brucella ovis (strain ATCC 25840 / 63/290 / NCTC 10512): hisE (A5VT44; by sequence model)
- Brucella suis (strain ATCC 23445 / NCTC 10510): hisE (B0CJI7; by sequence model)
- Brucella suis biovar 1 (strain 1330): hisE (P64352)
- Buchnera aphidicola subsp. Acyrthosiphon pisum (strain APS) (Acyrthosiphon pisum symbiotic bacterium): hisI (P57207)
- Buchnera aphidicola subsp. Baizongia pistaciae (strain Bp): hisI (Q89AX6)
- Buchnera aphidicola subsp. Schizaphis graminum (strain Sg): hisI (Q9ZHE0)
- Burkholderia ambifaria (strain ATCC BAA-244 / DSM 16087 / CCUG 44356 / LMG 19182 / AMMD) (Burkholderia cepacia (strain AMMD)): hisE (Q0BIW2; by sequence model)
- Burkholderia ambifaria (strain MC40-6): hisE (B1YRW3; by sequence model)
- Burkholderia cenocepacia (strain ATCC BAA-245 / DSM 16553 / LMG 16656 / NCTC 13227 / J2315 / CF5610) (Burkholderia cepacia (strain J2315)): hisE (B4E643; by sequence model)
- Burkholderia cenocepacia (strain HI2424): hisE (A0K3W0; by sequence model)
- Burkholderia lata (strain ATCC 17760 / DSM 23089 / LMG 22485 / NCIMB 9086 / R18194 / 383): hisE (Q39K83; by sequence model)
- Burkholderia mallei (strain ATCC 23344): hisE (Q62GE7; by sequence model)
- Burkholderia mallei (strain NCTC 10229): hisE (A2S756; by sequence model)
- Burkholderia mallei (strain NCTC 10247): hisE (A3MPU2; by sequence model)
- Burkholderia mallei (strain SAVP1): hisE (A1V8H7; by sequence model)
- Burkholderia multivorans (strain ATCC 17616 / 249): hisE (Q845U5; by sequence model)
- Burkholderia orbicola (strain AU 1054): hisE (Q1BS33; by sequence model)
- Burkholderia orbicola (strain MC0-3): hisE (B1JUA7; by sequence model)
- Burkholderia pseudomallei (strain 1106a): hisE (A3P025; by sequence model)
- Burkholderia pseudomallei (strain 1710b): hisE (Q3JN04; by sequence model)
- Burkholderia pseudomallei (strain 668): hisE (A3NE91; by sequence model)
- Burkholderia pseudomallei (strain K96243): hisE (Q63Q94; by sequence model)
- Burkholderia thailandensis (strain ATCC 700388 / DSM 13276 / CCUG 48851 / CIP 106301 / E264): hisE (Q2SUB0; by sequence model)
- Burkholderia vietnamiensis (strain G4 / LMG 22486) (Burkholderia cepacia (strain R1808)): hisE (A4JAX1; by sequence model)
- Caldanaerobacter subterraneus subsp. tengcongensis (strain DSM 15242 / JCM 11007 / NBRC 100824 / MB4) (Thermoanaerobacter tengcongensis): hisI (Q8R886; by sequence model)
- Campylobacter jejuni subsp. jejuni serotype O:2 (strain ATCC 700819 / NCTC 11168): hisI (Q9PM71)
- Candida albicans (Yeast): HIS4 (O74712)
- Caulobacter sp. (strain K31): hisE (B0T797; by sequence model)
- Caulobacter vibrioides (strain ATCC 19089 / CIP 103742 / CB 15) (Caulobacter crescentus): hisE (Q9A228)
- Caulobacter vibrioides (strain NA1000 / CB15N) (Caulobacter crescentus): hisE (B8GW16; by sequence model)
- Cereibacter sphaeroides (strain ATCC 17023 / DSM 158 / JCM 6121 / CCUG 31486 / LMG 2827 / NBRC 12203 / NCIMB 8253 / ATH 2.4.1.) (Rhodobacter sphaeroides): hisE (P50935)
- Cereibacter sphaeroides (strain ATCC 17025 / ATH 2.4.3) (Rhodobacter sphaeroides): hisE (A4WUS9; by sequence model)
- Cereibacter sphaeroides (strain ATCC 17029 / ATH 2.4.9) (Rhodobacter sphaeroides): hisE (A3PI61; by sequence model)
- Cereibacter sphaeroides (strain KD131 / KCTC 12085) (Rhodobacter sphaeroides): hisE (B9KPC7; by sequence model)
- Chelativorans sp. (strain BNC1): hisE (Q11CK6; by sequence model)
- Chromobacterium violaceum (strain ATCC 12472 / DSM 30191 / JCM 1249 / CCUG 213 / NBRC 12614 / NCIMB 9131 / NCTC 9757 / MK): hisE (Q7P0E6; by sequence model)
- Chromohalobacter israelensis (strain ATCC BAA-138 / DSM 3043 / CIP 106854 / NCIMB 13768 / 1H11) (Chromohalobacter salexigens): hisE (Q1R002; by sequence model)
- Clavibacter michiganensis subsp. michiganensis (strain NCPPB 382): hisE (A5CRW4; by sequence model)
- Clavibacter sepedonicus (Clavibacter michiganensis subsp. sepedonicus): hisE (B0REU9; by sequence model)
- Clostridium acetobutylicum (strain ATCC 824 / DSM 792 / JCM 1419 / IAM 19013 / LMG 5710 / NBRC 13948 / NRRL B-527 / VKM B-1787 / 2291 / W): hisE (Q97KH6)
- Clostridium botulinum (strain ATCC 19397 / Type A): hisE (A7FU84; by sequence model)
- Clostridium botulinum (strain Hall / ATCC 3502 / NCTC 13319 / Type A): hisE (A5I248; by sequence model)
- Clostridium botulinum (strain Kyoto / Type A2): hisE (C1FN44; by sequence model)
- Clostridium botulinum (strain Okra / Type B1): hisE (B1ILB2; by sequence model)
- Clostridium novyi (strain NT): hisE (A0PXP9; by sequence model)
- Clostridium tetani (strain Massachusetts / E88): hisE (Q898L3)
- Corynebacterium aurimucosum (strain ATCC 700975 / DSM 44827 / CIP 107346 / CN-1) (Corynebacterium nigricans): hisE (C3PG92; by sequence model)
- Corynebacterium diphtheriae (strain ATCC 700971 / NCTC 13129 / Biotype gravis): hisE (P60535; by sequence model)
- Corynebacterium efficiens (strain DSM 44549 / YS-314 / AJ 12310 / JCM 11189 / NBRC 100395): hisE (Q8FTD4; by sequence model)
- Corynebacterium glutamicum (strain ATCC 13032 / DSM 20300 / JCM 1318 / BCRC 11384 / CCUG 27702 / LMG 3730 / NBRC 12168 / NCIMB 10025 / NRRL B-2784 / 534): hisE (Q9Z471)
- Corynebacterium glutamicum (strain R): hisE (A4QE91; by sequence model)
- Cupriavidus metallidurans (strain ATCC 43123 / DSM 2839 / NBRC 102507 / CH34) (Ralstonia metallidurans): hisE (Q1LIB4; by sequence model)
- Cupriavidus necator (strain ATCC 17699 / DSM 428 / KCTC 22496 / NCIMB 10442 / H16 / Stanier 337) (Ralstonia eutropha): hisE (Q0K695; by sequence model)
- Cupriavidus pinatubonensis (strain JMP 134 / LMG 1197) (Cupriavidus necator (strain JMP 134)): hisE (Q46WM0; by sequence model)
- Cutibacterium acnes (strain DSM 16379 / KPA171202) (Propionibacterium acnes): hisE (Q6A7U7; by sequence model)
- Dechloromonas aromatica (strain RCB): hisE (Q47AM5; by sequence model)
- Deinococcus radiodurans (strain ATCC 13939 / DSM 20539 / JCM 16871 / CCUG 27074 / LMG 4051 / NBRC 15346 / NCIMB 9279 / VKM B-1422 / R1): hisI (Q9RWD6)
- Dinoroseobacter shibae (strain DSM 16493 / NCIMB 14021 / DFL 12): hisE (A8LSV9; by sequence model)
- Ectopseudomonas mendocina (strain ymp) (Pseudomonas mendocina): hisE (A4XPM3; by sequence model)
- Erythrobacter litoralis (strain HTCC2594): hisE (Q2N8I9; by sequence model)
- Escherichia coli (strain K12): hisI (P06989)
- Escherichia coli O157:H7: hisI (Q9S5G3)
- Escherichia coli O6:H1 (strain CFT073 / ATCC 700928 / UPEC): hisI (Q8FG47; by sequence model)
- Geobacter metallireducens (strain ATCC 53774 / DSM 7210 / GS-15): hisE (Q39YP1; by sequence model)
- Geobacter sulfurreducens (strain ATCC 51573 / DSM 12127 / PCA): hisE (P60536; by sequence model)
- Geotalea daltonii (strain DSM 22248 / JCM 15807 / FRC-32) (Geobacter daltonii): hisE (B9M0M1; by sequence model)
- Gillisella ampelina (strain ATCC BAA-846 / DSM 112012 / S4) (Agrobacterium vitis): hisE (B9JXX0; by sequence model)
- Gloeobacter violaceus (strain ATCC 29082 / PCC 7421): hisI (Q7NLB5; by sequence model)
- Gluconobacter oxydans (strain 621H) (Gluconobacter suboxydans): hisE (Q5FTN2; by sequence model)
- Granulibacter bethesdensis (strain ATCC BAA-1260 / CGDNIH1): hisE (Q0BPX5; by sequence model)
- Haemophilus influenzae (strain ATCC 51907 / DSM 11121 / KW20 / Rd): hisI (P44434)
- Hahella chejuensis (strain KCTC 2396): hisE (Q2SN16; by sequence model)
- Halalkalibacterium halodurans (strain ATCC BAA-125 / DSM 18197 / FERM 7344 / JCM 9153 / C-125) (Bacillus halodurans): hisI (Q9K6Z7)
- Haloarcula marismortui (strain ATCC 43049 / DSM 3752 / JCM 8966 / VKM B-1809) (Halobacterium marismortui): hisE (Q5UZW6; by sequence model)
- Halobacterium salinarum (strain ATCC 29341 / DSM 671 / R1): hisE (B0R877; by sequence model)
- Halobacterium salinarum (strain ATCC 700922 / JCM 11081 / NRC-1) (Halobacterium halobium): hisE (Q9HMD4)
- Haloquadratum walsbyi (strain DSM 16790 / HBSQ001): hisE (Q18KL7; by sequence model)
- Halorhodospira halophila (strain DSM 244 / SL1) (Ectothiorhodospira halophila (strain DSM 244 / SL1)): hisE (A1WW04; by sequence model)
- Helicobacter hepaticus (strain ATCC 51449 / 3B1): hisI (Q7VJ02; by sequence model)
- Herminiimonas arsenicoxydans: hisE (A4G9I4; by sequence model)
- Hydrogenovibrio crunogenus (strain DSM 25203 / XCL-2) (Thiomicrospira crunogena): hisE (Q31E63; by sequence model)
- Ignicoccus hospitalis (strain KIN4/I / DSM 18386 / JCM 14125): hisE (A8A8G1; by sequence model)
- Jannaschia sp. (strain CCS1): hisE (Q28NJ9; by sequence model)
- Janthinobacterium sp. (strain Marseille) (Minibacterium massiliensis): hisE (A6T374; by sequence model)
- Klebsiella pneumoniae: hisI (O24714)
- Kluyveromyces lactis (strain ATCC 8585 / CBS 2359 / DSM 70799 / NBRC 1267 / NRRL Y-1140 / WM37) (Yeast) (Candida sphaerica): HIS4 (O13471)
- Kocuria rhizophila (strain ATCC 9341 / DSM 348 / NBRC 103217 / DC2201): hisE (B2GGU7; by sequence model)
- Komagataella pastoris (Yeast) (Pichia pastoris): HIS4 (P45353)
- Lacticaseibacillus casei (strain BL23) (Lactobacillus casei): hisE (B3WEC9; by sequence model)
- Lacticaseibacillus paracasei (strain ATCC 334 / BCRC 17002 / CCUG 31169 / CIP 107868 / KCTC 3260 / NRRL B-441) (Lactobacillus paracasei): hisE (Q039B7; by sequence model)
- Lactiplantibacillus plantarum (strain ATCC BAA-793 / NCIMB 8826 / WCFS1) (Lactobacillus plantarum): hisE (Q88UE5; by sequence model)
- Lactococcus lactis subsp. lactis (strain IL1403) (Streptococcus lactis): hisI (Q02130)
- Leifsonia xyli subsp. xyli (strain CTCB07): hisE (Q6AF75; by sequence model)
- Leptospira biflexa serovar Patoc (strain Patoc 1 / ATCC 23582 / Paris): hisE (B0SMB9; by sequence model)
- Leptospira biflexa serovar Patoc (strain Patoc 1 / Ames): hisE (B0SDY7; by sequence model)
- Leptospira borgpetersenii serovar Hardjo-bovis (strain JB197): hisE (Q04V97; by sequence model)
- Leptospira borgpetersenii serovar Hardjo-bovis (strain L550): hisE (Q04Y79; by sequence model)
- Leptospira interrogans serogroup Icterohaemorrhagiae serovar Lai (strain 56601): hisE (Q8EXX8; by sequence model)
- Leptospira interrogans serogroup Icterohaemorrhagiae serovar copenhageni (strain Fiocruz L1-130): hisE (P62347; by sequence model)
- Leuconostoc mesenteroides subsp. mesenteroides (strain ATCC 8293 / DSM 20343 / BCRC 11652 / CCM 1803 / JCM 6124 / NCDO 523 / NBRC 100496 / NCIMB 8023 / NCTC 12954 / NRRL B-1118 / 37Y): hisE (Q03VY2; by sequence model)
- Limosilactobacillus fermentum (strain NBRC 3956 / LMG 18251) (Lactobacillus fermentum): hisE (B2GBR7; by sequence model)
- Listeria innocua serovar 6a (strain ATCC BAA-680 / CLIP 11262): hisE (Q92E90)
- Listeria monocytogenes serotype 4a (strain HCC23): hisE (B8DA64; by sequence model)
- Listeria monocytogenes serotype 4b (strain CLIP80459): hisE (C1L0J0; by sequence model)
- Listeria monocytogenes serotype 4b (strain F2365): hisE (Q722Y9; by sequence model)
- Listeria monocytogenes serovar 1/2a (strain ATCC BAA-679 / EGD-e): hisE (Q8Y9G7)
- Listeria welshimeri serovar 6b (strain ATCC 35897 / DSM 20650 / CCUG 15529 / CIP 8149 / NCTC 11857 / SLCC 5334 / V8): hisE (A0AG13; by sequence model)
- Magnetococcus marinus (strain ATCC BAA-1437 / JCM 17883 / MC-1): hisE (A0LCF5; by sequence model)
- Marinobacter nauticus (strain ATCC 700491 / DSM 11845 / VT8) (Marinobacter aquaeolei): hisE (A1U671; by sequence model)
- Mesorhizobium japonicum (strain LMG 29417 / CECT 9101 / MAFF 303099) (Mesorhizobium loti (strain MAFF 303099)): hisE (Q98CT0)
- Metallosphaera sedula (strain ATCC 51363 / DSM 5348 / JCM 9185 / NBRC 15509 / TH2): hisE (A4YI36; by sequence model)
- Methanobrevibacter smithii (strain ATCC 35061 / DSM 861 / OCM 144 / PS): hisE (A5UM80; by sequence model)
- Methanocaldococcus jannaschii (strain ATCC 43067 / DSM 2661 / JAL-1 / JCM 10045 / NBRC 100440) (Methanococcus jannaschii): hisE (Q57750)
- Methanocella arvoryzae (strain DSM 22066 / NBRC 105507 / MRE50): hisE (Q0W1M3; by sequence model)
- Methanococcoides burtonii (strain DSM 6242 / NBRC 107633 / OCM 468 / ACE-M): hisE (Q12UV8; by sequence model)
- Methanococcus aeolicus (strain ATCC BAA-1280 / DSM 17508 / OCM 812 / Nankai-3): hisE (A6UTD9; by sequence model)
- Methanococcus maripaludis (strain C5 / ATCC BAA-1333): hisE (A4G0E2; by sequence model)
- Methanococcus maripaludis (strain C6 / ATCC BAA-1332): hisE (A9A8P0; by sequence model)
- Methanococcus maripaludis (strain C7 / ATCC BAA-1331): hisE (A6VI38; by sequence model)
- Methanococcus maripaludis (strain DSM 14266 / JCM 13030 / NBRC 101832 / S2 / LL): hisE (P62348; by sequence model)
- Methanococcus vannielii (strain ATCC 35089 / DSM 1224 / JCM 13029 / OCM 148 / SB): hisE (A6UR44; by sequence model)
- Methanocorpusculum labreanum (strain ATCC 43576 / DSM 4855 / Z): hisE (A2ST94; by sequence model)
- Methanoculleus marisnigri (strain ATCC 35101 / DSM 1498 / JR1): hisE (A3CWF5; by sequence model)
- Methanopyrus kandleri (strain AV19 / DSM 6324 / JCM 9639 / NBRC 100938): hisE (P58835)
- Methanoregula boonei (strain DSM 21154 / JCM 14090 / 6A8): hisE (A7IA25; by sequence model)
- Methanosarcina acetivorans (strain ATCC 35395 / DSM 2834 / JCM 12185 / C2A): hisE (P58834)
- Methanosarcina barkeri (strain Fusaro / DSM 804): hisE (Q46AJ8; by sequence model)
- Methanosarcina mazei (strain ATCC BAA-159 / DSM 3647 / Goe1 / Go1 / JCM 11833 / OCM 88) (Methanosarcina frisia): hisE (Q8PUG2; by sequence model)
- Methanosphaera stadtmanae (strain ATCC 43021 / DSM 3091 / JCM 11832 / MCB-3): hisE (Q2NHF0; by sequence model)
- Methanosphaerula palustris (strain ATCC BAA-1556 / DSM 19958 / E1-9c): hisE (B8GKC9; by sequence model)
- Methanothermobacter thermautotrophicus (strain ATCC 29096 / DSM 1053 / JCM 10044 / NBRC 100330 / Delta H) (Methanobacterium thermoautotrophicum): hisE (O27344)
- Methylibium petroleiphilum (strain ATCC BAA-1232 / LMG 22953 / PM1): hisE (A2SE11; by sequence model)
- Methylobacillus flagellatus (strain ATCC 51484 / DSM 6875 / VKM B-1610 / KT): hisE (Q1H4R0; by sequence model)
- Methylobacterium nodulans (strain LMG 21967 / CNCM I-2342 / ORS 2060): hisE (B8IPH2; by sequence model)
- Methylobacterium radiotolerans (strain ATCC 27329 / DSM 1819 / JCM 2831 / NBRC 15690 / NCIMB 10815 / 0-1): hisE (B1M0Q0; by sequence model)
- Methylobacterium sp. (strain 4-46): hisE (B0UHR4; by sequence model)
- Methylococcus capsulatus (strain ATCC 33009 / NCIMB 11132 / Bath): hisE (Q603K5; by sequence model)
- Micrococcus luteus (strain ATCC 4698 / DSM 20030 / JCM 1464 / CCM 169 / CCUG 5858 / IAM 1056 / NBRC 3333 / NCIMB 9278 / NCTC 2665 / VKM Ac-2230) (Micrococcus lysodeikticus): hisE (C5CBJ9; by sequence model)
- Mycobacterium avium (strain 104): hisE (A0QFA4; by sequence model)
- Mycobacterium bovis (strain ATCC BAA-935 / AF2122/97): hisE (P0A5B2)
- Mycobacterium bovis (strain BCG / Pasteur 1173P2): hisE (A1KKG5; by sequence model)
- Mycobacterium bovis (strain BCG / Tokyo 172 / ATCC 35737 / TMC 1019): hisE (C1AQ38; by sequence model)
- Mycobacterium leprae (strain Br4923): hisE (B8ZRE4; by sequence model)
- Mycobacterium leprae (strain TN): hisE (Q49786)
- Mycobacterium marinum (strain ATCC BAA-535 / M): hisE (B2HFX5; by sequence model)
- Mycobacterium sp. (strain JLS): hisE (A3Q1B0; by sequence model)
- Mycobacterium sp. (strain KMS): hisE (A1UHU4; by sequence model)
- Mycobacterium sp. (strain MCS): hisE (Q1B781; by sequence model)
- Mycobacterium tuberculosis (strain ATCC 25177 / H37Ra): hisE (A5U4E8; by sequence model)
- Mycobacterium tuberculosis (strain ATCC 25618 / H37Rv): hisE (P9WMM9)
- Mycobacterium tuberculosis (strain CDC 1551 / Oshkosh): hisE (P9WMM8)
- Mycobacterium ulcerans (strain Agy99): hisE (A0PQV0; by sequence model)
- Mycobacteroides abscessus (strain ATCC 19977 / DSM 44196 / CCUG 20993 / CIP 104536 / JCM 13569 / NCTC 13031 / TMC 1543 / L948) (Mycobacterium abscessus): hisE (B1MPG1; by sequence model)
- Mycolicibacterium gilvum (strain PYR-GCK) (Mycobacterium gilvum (strain PYR-GCK)): hisE (A4TB82; by sequence model)
- Mycolicibacterium paratuberculosis (strain ATCC BAA-968 / K-10) (Mycobacterium paratuberculosis): hisE (P60537; by sequence model)
- Mycolicibacterium smegmatis (strain ATCC 700084 / mc(2)155) (Mycobacterium smegmatis): hisE (A0QZX2; by sequence model)
- Mycolicibacterium vanbaalenii (strain DSM 7251 / JCM 13017 / BCRC 16820 / KCTC 9966 / NRRL B-24157 / PYR-1) (Mycobacterium vanbaalenii): hisE (A1TAR6; by sequence model)
- Natronomonas pharaonis (strain ATCC 35678 / DSM 2160 / CIP 103997 / JCM 8858 / NBRC 14720 / NCIMB 2260 / Gabara) (Halobacterium pharaonis): hisE (Q3IU57; by sequence model)
- Neisseria gonorrhoeae (strain ATCC 700825 / FA 1090): hisE (Q5FA47; by sequence model)
- Neisseria meningitidis serogroup A / serotype 4A (strain DSM 15465 / Z2491): hisE (Q9JVJ9)
- Neisseria meningitidis serogroup B (strain ATCC BAA-335 / MC58): hisE (Q9K0J4)
- Neisseria meningitidis serogroup C / serotype 2a (strain ATCC 700532 / DSM 15464 / FAM18): hisE (A1KSL1; by sequence model)
- Neurospora crassa (strain ATCC 24698 / 74-OR23-1A / CBS 708.71 / DSM 1257 / FGSC 987): his-3 (P07685)
- Nitrobacter hamburgensis (strain DSM 10229 / NCIMB 13809 / X14): hisE (Q1QRW9; by sequence model)
- Nitrobacter winogradskyi (strain ATCC 25391 / DSM 10237 / CIP 104748 / NCIMB 11846 / Nb-255): hisE (Q3SWF2; by sequence model)
- Nitrosococcus oceani (strain ATCC 19707 / BCRC 17464 / JCM 30415 / NCIMB 11848 / C-107): hisE (Q3J6P9; by sequence model)
- Nitrosomonas europaea (strain ATCC 19718 / CIP 103999 / KCTC 2705 / NBRC 14298): hisE (Q82WM7; by sequence model)
- Nitrosomonas eutropha (strain DSM 101675 / C91 / Nm57): hisE (Q0AET9; by sequence model)
- Nitrosospira multiformis (strain ATCC 25196 / NCIMB 11849 / C 71): hisE (Q2YAV2; by sequence model)
- Nocardia farcinica (strain IFM 10152): hisE (Q5YUV8; by sequence model)
- Nocardioides sp. (strain ATCC BAA-499 / JS614): hisE (A1SJH0; by sequence model)
- Nostoc sp. (strain PCC 7120 / SAG 25.82 / UTEX 2576): hisI (Q8YS28)
- Novosphingobium aromaticivorans (strain ATCC 700278 / DSM 12444 / CCUG 56034 / CIP 105152 / NBRC 16084 / F199): hisE (Q2G9L7; by sequence model)
- Oceanobacillus iheyensis (strain DSM 14371 / CIP 107618 / JCM 11309 / KCTC 3954 / HTE831): hisI (Q8CXM8; by sequence model)
- Paenarthrobacter aurescens (strain TC1): hisE (A1R5R9; by sequence model)
- Paraburkholderia xenovorans (strain LB400): hisE (Q13TR2; by sequence model)
- Paracidovorax citrulli (strain AAC00-1) (Acidovorax citrulli): hisE (A1TL08; by sequence model)
- Paracoccus denitrificans (strain Pd 1222): hisE (A1B389; by sequence model)
- Paramagnetospirillum magneticum (strain ATCC 700264 / AMB-1) (Magnetospirillum magneticum): hisE (Q2VYJ1; by sequence model)
- Parasynechococcus marenigrum (strain WH8102): hisI (Q7U635; by sequence model)
- Parvibaculum lavamentivorans (strain DS-1 / DSM 13023 / NCIMB 13966): hisE (A7HSG7; by sequence model)
- Pasteurella multocida (strain Pm70): hisI (Q9CLL8)
- Pelobacter propionicus (strain DSM 2379 / NBRC 103807 / OttBd1): hisE (A1ATH9; by sequence model)
- Pelotomaculum thermopropionicum (strain DSM 13744 / JCM 10971 / SI): hisE (A5CZ71; by sequence model)
- Photobacterium profundum (strain SS9): hisI (P62349; by sequence model)
- Photorhabdus laumondii subsp. laumondii (strain DSM 15139 / CIP 105565 / TT01) (Photorhabdus luminescens subsp. laumondii): hisI (Q7N6I6; by sequence model)
- Polaromonas sp. (strain JS666 / ATCC BAA-500): hisE (Q12FC5; by sequence model)
- Prochlorococcus marinus (strain MIT 9313): hisI (Q7TV28; by sequence model)
- Prochlorococcus marinus (strain SARG / CCMP1375 / SS120): hisI (Q7VD07; by sequence model)
- Prochlorococcus marinus subsp. pastoris (strain CCMP1986 / NIES-2087 / MED4): hisI (Q7TUC7; by sequence model)
- Pseudarthrobacter chlorophenolicus (strain ATCC 700700 / DSM 12829 / CIP 107037 / JCM 12360 / KCTC 9906 / NCIMB 13794 / A6) (Arthrobacter chlorophenolicus): hisE (B8H6U0; by sequence model)
- Pseudomonas aeruginosa (strain ATCC 15692 / DSM 22644 / CIP 104116 / JCM 14847 / LMG 12228 / 1C / PRS 101 / PAO1): hisE (Q9HUB6)
- Pseudomonas aeruginosa (strain LESB58): hisE (B7V3G0; by sequence model)
- Pseudomonas aeruginosa (strain UCBPP-PA14): hisE (Q02EV0; by sequence model)
- Pseudomonas entomophila (strain DSM 28517 / CCUG 61470 / CECT 7985 / L48): hisE (Q1I3S6; by sequence model)
- Pseudomonas fluorescens (strain ATCC BAA-477 / NRRL B-23932 / Pf-5): hisE (Q4KJL6; by sequence model)
- Pseudomonas fluorescens (strain Pf0-1): hisE (Q3KJC9; by sequence model)
- Pseudomonas fluorescens (strain SBW25): hisE (C3K8U0; by sequence model)
- Pseudomonas paraeruginosa (strain DSM 24068 / PA7) (Pseudomonas aeruginosa (strain PA7)): hisE (A6VDJ0; by sequence model)
- Pseudomonas putida (strain ATCC 47054 / DSM 6125 / CFBP 8728 / NCIMB 11950 / KT2440): hisE (Q88D14; by sequence model)
- Pseudomonas putida (strain ATCC 700007 / DSM 6899 / JCM 31910 / BCRC 17059 / LMG 24140 / F1): hisE (A5WA49; by sequence model)
- Pseudomonas putida (strain GB-1): hisE (B0KM40; by sequence model)
- Pseudomonas putida (strain W619): hisE (B1J2S4; by sequence model)
- Pseudomonas savastanoi pv. phaseolicola (strain 1448A / Race 6) (Pseudomonas syringae pv. phaseolicola (strain 1448A / Race 6)): hisE (Q48PJ8; by sequence model)
- Pseudomonas syringae pv. syringae (strain B728a): hisE (Q4ZZG7; by sequence model)
- Pseudomonas syringae pv. tomato (strain ATCC BAA-871 / DC3000): hisE (Q87UY8; by sequence model)
- Pyrobaculum aerophilum (strain ATCC 51768 / DSM 7523 / JCM 9630 / CIP 104966 / NBRC 100827 / IM2): hisE (Q8ZY18)
- Pyrobaculum arsenaticum (strain DSM 13514 / JCM 11321 / PZ6): hisE (A4WHB4; by sequence model)
- Pyrobaculum calidifontis (strain DSM 21063 / JCM 11548 / VA1): hisE (A3MSF6; by sequence model)
- Pyrobaculum islandicum (strain DSM 4184 / JCM 9189 / GEO3): hisE (A1RTU9; by sequence model)
- Pyrobaculum neutrophilum (strain DSM 2338 / JCM 9278 / NBRC 100436 / V24Sta) (Thermoproteus neutrophilus): hisE (B1YAN0; by sequence model)
- Pyrococcus furiosus (strain ATCC 43587 / DSM 3638 / JCM 8422 / Vc1): hisI (P58853)
- Ralstonia nicotianae (strain ATCC BAA-1114 / GMI1000) (Ralstonia solanacearum): hisE (Q8XV87)
- Ralstonia pickettii (strain 12J): hisE (B2UEE3; by sequence model)
- Rhizobium etli (strain ATCC 51251 / DSM 11541 / JCM 21823 / NBRC 15573 / CFN 42): hisE (Q2KE62; by sequence model)
- Rhizobium etli (strain CIAT 652): hisE (B3PWH8; by sequence model)
- Rhizobium johnstonii (strain DSM 114642 / LMG 32736 / 3841) (Rhizobium leguminosarum bv. viciae): hisE (Q1MNF9; by sequence model)
- Rhizobium leguminosarum bv. trifolii (strain WSM2304): hisE (B5ZV90; by sequence model)
- Rhizobium meliloti (strain 1021) (Ensifer meliloti) (Sinorhizobium meliloti): hisE (Q92TB4)
- Rhizobium rhizogenes (strain K84 / ATCC BAA-868) (Agrobacterium radiobacter): hisE (B9JG64; by sequence model)
- Rhizorhabdus wittichii (strain DSM 6014 / CCUG 31198 / JCM 15750 / NBRC 105917 / EY 4224 / RW1) (Sphingomonas wittichii): hisE (A5V9F7; by sequence model)
- Rhodobacter capsulatus (strain ATCC BAA-309 / NBRC 16581 / SB1003): hisE (O30723)
- Rhodococcus erythropolis (strain PR4 / NBRC 100887): hisE (C0ZZV8; by sequence model)
- Rhodococcus jostii (strain RHA1): hisE (Q0SIE8; by sequence model)
- Rhodococcus opacus (strain B4): hisE (C1ASQ8; by sequence model)
- Rhodopirellula baltica (strain DSM 10527 / NCIMB 13988 / SH1): hisE (Q7URL1; by sequence model)
- Rhodopseudomonas palustris (strain ATCC BAA-98 / CGA009): hisE1 (P60538); hisE2 (P60539)
- Rhodospirillum rubrum (strain ATCC 11170 / ATH 1.1.1 / DSM 467 / LMG 4362 / NCIMB 8255 / S1): hisE (Q2RNA8; by sequence model)
- Roseobacter denitrificans (strain ATCC 33942 / OCh 114) (Erythrobacter sp. (strain OCh 114)) (Roseobacter denitrificans): hisE (Q162Q0; by sequence model)
- Ruegeria pomeroyi (strain ATCC 700808 / DSM 15171 / DSS-3) (Silicibacter pomeroyi): hisE (Q5LUA0; by sequence model)
- Ruegeria sp. (strain TM1040) (Silicibacter sp.): hisE (Q1GEZ2; by sequence model)
- Ruthia magnifica subsp. Calyptogena magnifica: hisE (A1AVW2; by sequence model)
- Saccharolobus islandicus (strain L.S.2.15 / Lassen #1) (Sulfolobus islandicus): hisE (C3MQI3; by sequence model)
- Saccharolobus islandicus (strain M.14.25 / Kamchatka #1) (Sulfolobus islandicus): hisE (C3MW61; by sequence model)
- Saccharolobus islandicus (strain M.16.27) (Sulfolobus islandicus): hisE (C3N6A4; by sequence model)
- Saccharolobus islandicus (strain M.16.4 / Kamchatka #3) (Sulfolobus islandicus): hisE (C4KHR8; by sequence model)
- Saccharolobus islandicus (strain Y.G.57.14 / Yellowstone #1) (Sulfolobus islandicus): hisE (C3NER1; by sequence model)
- Saccharolobus islandicus (strain Y.N.15.51 / Yellowstone #2) (Sulfolobus islandicus): hisE (C3NGY3; by sequence model)
- Saccharolobus solfataricus (strain ATCC 35092 / DSM 1617 / JCM 11322 / P2) (Sulfolobus solfataricus): hisE (O33776)
- Saccharomyces bayanus (Yeast) (Saccharomyces uvarum x Saccharomyces eubayanus): HIS4 (Q12670)
- Saccharomyces cerevisiae (strain ATCC 204508 / S288c) (Baker's yeast): HIS4 (P00815; by similarity)
- Saccharophagus degradans (strain 2-40 / ATCC 43961 / DSM 17024): hisE (Q21FP9; by sequence model)
- Saccharopolyspora erythraea (strain ATCC 11635 / DSM 40517 / JCM 4748 / NBRC 13426 / NCIMB 8594 / NRRL 2338): hisE (A4FBW7; by sequence model)
- Salinibacter ruber (strain DSM 13855 / M31): hisE (Q2S4L5; by sequence model)
- Salmonella typhi: hisI (Q8Z5J6)
- Salmonella typhimurium (strain LT2 / SGSC1412 / ATCC 700720): hisI (P10367)
- Schizosaccharomyces pombe (strain 972 / ATCC 24843) (Fission yeast): his7 (O59667)
- Shewanella oneidensis (strain ATCC 700550 / JCM 31522 / CIP 106686 / LMG 19005 / NCIMB 14063 / MR-1): hisI (Q8EFB6; by sequence model)
- Shigella flexneri: hisI (P37793)
- Shigella sonnei (strain Ss046): hisI (Q3Z0F9)
- Sinorhizobium fredii (strain NBRC 101917 / NGR234): hisE (C3MBC0; by sequence model)
- Sinorhizobium medicae (strain WSM419) (Ensifer medicae): hisE (A6UEK2; by sequence model)
- Sphingopyxis alaskensis (strain DSM 13593 / LMG 18877 / RB2256) (Sphingomonas alaskensis): hisE (Q1GQI3; by sequence model)
- Staphylococcus aureus (strain COL): hisI (Q5HCM5)
- Staphylococcus aureus (strain MRSA252): hisI (Q6GDD2)
- Staphylococcus aureus (strain MSSA476): hisI (Q6G603)
- Staphylococcus aureus (strain MW2): hisI (Q8NUI4; by sequence model)
- Staphylococcus aureus (strain Mu50 / ATCC 700699): hisI (P64355)
- Staphylococcus aureus (strain N315): hisI (P64356)
- Staphylococcus epidermidis (strain ATCC 12228 / FDA PCI 1200): hisI (Q8CQ91; by sequence model)
- Staphylococcus epidermidis (strain ATCC 35984 / DSM 28319 / BCRC 17069 / CCUG 31568 / BM 3577 / RP62A): hisI (Q5HKP3; by sequence model)
- Streptococcus gordonii (strain Challis / ATCC 35105 / BCRC 15272 / CH1 / DL1 / V288): hisE (A8AY22; by sequence model)
- Streptococcus sanguinis (strain SK36): hisE (A3CNS8; by sequence model)
- Streptococcus thermophilus (strain ATCC BAA-491 / LMD-9): hisE (Q03K84; by sequence model)
- Streptomyces avermitilis (strain ATCC 31267 / DSM 46492 / JCM 5070 / NBRC 14893 / NCIMB 12804 / NRRL 8165 / MA-4680): hisE (Q827L8; by sequence model)
- Streptomyces coelicolor (strain ATCC BAA-471 / A3(2) / M145): hisE (Q9EWK0)
- Streptomyces griseus subsp. griseus (strain JCM 4626 / CBS 651.72 / NBRC 13350 / KCC S-0626 / ISP 5235): hisE (B1W4A6; by sequence model)
- Stutzerimonas stutzeri (strain A1501) (Pseudomonas stutzeri): hisE (A4VGE1; by sequence model)
- Sulfolobus acidocaldarius (strain ATCC 33909 / DSM 639 / JCM 8929 / NBRC 15157 / NCIMB 11770): hisE (Q4J8I7; by sequence model)
- Sulfurisphaera tokodaii (strain DSM 16993 / JCM 10545 / NBRC 100140 / 7) (Sulfolobus tokodaii): hisE (Q970Y8)
- Synechocystis sp. (strain ATCC 27184 / PCC 6803 / Kazusa): hisI (P74755)
- Teredinibacter turnerae (strain ATCC 39867 / T7901): hisE (C6AR38; by sequence model)
- Thermoanaerobacter pseudethanolicus (strain ATCC 33223 / 39E) (Clostridium thermohydrosulfuricum): hisI (Q9RPQ3)
- Thermobifida fusca (strain YX): hisE (Q47TK1; by sequence model)
- Thermosynechococcus vestitus (strain NIES-2133 / IAM M-273 / BP-1): hisI (Q8DM88; by sequence model)
- Thermotoga maritima (strain ATCC 43589 / DSM 3109 / JCM 10099 / NBRC 100826 / MSB8): hisI (Q9X0C5)
- Thermus thermophilus (strain ATCC BAA-163 / DSM 7039 / HB27): hisI (P62350; by sequence model)
- Thiobacillus denitrificans (strain ATCC 25259 / T1): hisE (Q3SI69; by sequence model)
- Trichlorobacter lovleyi (strain ATCC BAA-1151 / DSM 17278 / SZ) (Geobacter lovleyi): hisE (B3E616; by sequence model)
- Variovorax paradoxus (strain S110): hisE (C5CQK2; by sequence model)
- Verminephrobacter eiseniae (strain EF01-2): hisE (A1WFS9; by sequence model)
- Vesicomyosocius okutanii subsp. Calyptogena okutanii (strain HA): hisE (A5CXC6; by sequence model)
- Vibrio cholerae serotype O1 (strain ATCC 39315 / El Tor Inaba N16961): hisI (Q9KSW7)
- Vibrio parahaemolyticus serotype O3:K6 (strain RIMD 2210633): hisI (Q87QK5; by sequence model)
- Vibrio vulnificus (strain CMCP6): hisI (Q8D8Q6; by sequence model)
- Vibrio vulnificus (strain YJ016): hisI (Q7MLS0; by sequence model)
- Wolinella succinogenes (strain ATCC 29543 / DSM 1740 / CCUG 13145 / JCM 31913 / LMG 7466 / NCTC 11488 / FDC 602W) (Vibrio succinogenes): hisI (Q7MAQ8; by sequence model)
- Xanthomonas campestris pv. campestris (strain ATCC 33913 / DSM 3586 / NCPPB 528 / LMG 568 / P 25): hisI (Q8P9N8; by sequence model)
- Xanthomonas citri pv. citri (strain 306): hisI (Q8PLG5; by sequence model)
- Xylella fastidiosa (strain 9a5c): hisI (Q9PBD1)
- Xylella fastidiosa (strain Temecula1 / ATCC 700964): hisI (Q87C35)
- Yersinia pestis: hisI (Q8ZFY1)
- Zymomonas mobilis subsp. mobilis (strain ATCC 31821 / ZM4 / CP4): hisE (Q5NMD7; by sequence model)

Literature: PMID:18560150

Enzyme classification: EC 3.6.1.31, phosphoribosyl-ATP diphosphatase
Gene Ontology function: GO:0004636 phosphoribosyl-ATP diphosphatase activity
Cross-references: EcoCyc HISTPRATPHYD-RXN; MetaCyc HISTPRATPHYD-RXN; KEGG R04035
Rhea entry RHEA:22828.
